# leucine-rich repeat protein SHOC2
KEGG ortholog K19613
Symbol: SHOC2, SUR8

## Pathways
  Ras signaling pathway (map04014)
  Cadherin signaling (map04519)

## Diseases
  Noonan syndrome and related disorders (H00523)
  Noonan-like syndrome with loose anagen hair (H02191)

## Genes in model organisms
  Homo sapiens (human): SHOC2
  Mus musculus (house mouse): Shoc2
  Drosophila melanogaster (fruit fly): Sur-8
  Caenorhabditis elegans (nematode): soc-2
  Rattus norvegicus (rat): Shoc2
  Danio rerio (zebrafish): shoc2

## Cross-references
  GO: 0019888

## References
  Matsunaga-Udagawa R et al. The scaffold protein Shoc2/SUR-8 accelerates the interaction of Ras and Raf. J Biol Chem 285:7818-26 (2010) doi:10.1074/jbc.M109.053975
  Rodriguez-Viciana P et al. A phosphatase holoenzyme comprised of Shoc2/Sur8 and the catalytic subunit of PP1 functions as an M-Ras effector to modulate Raf activity. Mol Cell 22:217-30 (2006) doi:10.1016/j.molcel.2006.03.027
